# Papillary adenoma
Organism: Homo sapiens
Source: DisGeNet, disease

Members (32):
ABCG2, AIP, ALOX5, AMACR, APC, ATP1A1, ATP2A3, ATP2B3, BCL2, BCL2L1, CACNA1D, CTNNB1, CYP1B1, GJA1, GJB1, IGF1, KCNJ5, KRAS, MTRR, MUC2, NF1, PRL, PTMA, SELENOP, SLC19A1, SUZ12, TCN2, TP53, TRPM7, TSHR, TXNRD1, VHL